Possible Homo sapiens genes, matched automatically to the figure's text: TNF, PAH, MTOR, SI, MAK, PAM

Caption: Signal transduction pathways in KEGG pathway analysis. A target-pathway network in the ‘signal transduction’ module (A). Top enriched pathways include TNF signaling pathway (B), MAPK signaling pathway (C) and PI3K-Akt signaling pathway (D). Fucosterol targets are highlighted in pink.
Paper: Deciphering Molecular Mechanism of the Neuropharmacological Action of Fucosterol through Integrated System Pharmacology and In Silico Analysis. Md. Abdul Hannan, et al. Mar Drugs. 2019 Nov;17(11):0. PMC6891791, Figure 4
Pathway figure: Deciphering Molecular Mechanism of the Neuropharmacological Action of Fucosterol
